Reaction: H+ + NADPH + 3-Hydroxy-2-oxobutanoate <-> NADP+ + Tartrate (SABIO-RK)

Escherichia coli: ketol-acid reductoisomerase (EC 1.1.1.86), ilvC (P05793). Source: Probing the mechanism of the bifunctional enzyme ketol-acid reductoisomerase by site-directed mutagenesis of the active site (PMID 15654896).
  - H+ + NADPH + 3-Hydroxy-2-oxobutanoate => NADP+ + Tartrate; cofactor Mg2+; rate law Michaelis-Menten; recombinant; pH 8, 37 °C; Vmax 9.984e-06 ± 3.833e-07 katal g^-1, concentration(NADPH) 0.00022 M, kcat 0.594 ± 0.023 s^-1, concentration(Mg2+) 0.01 M, Km(3-Hydroxy-2-oxobutanoate) 0.00021 ± 4e-05 M, kcat/Km(3-Hydroxy-2-oxobutanoate) 2829 ± 448 M^-1 s^-1